Organism: Azorhizobium caulinodans (strain ATCC 43989 / DSM 5975 / JCM 20966 / LMG 6465 / NBRC 14845 / NCIMB 13405 / ORS 571)

Sub-pathway: L-leucine from 3-methyl-2-oxobutanoate
Step 2 of 4: 3-isopropylmalate dehydratase small subunit, gene leuD (AZC_4057), UniProt A8ILN3, EC 4.2.1.33
  (2R,3S)-3-isopropylmalate = (2S)-2-isopropylmalate [RHEA:32287]
  Function: Catalyzes the isomerization between 2-isopropylmalate and 3-isopropylmalate, via the formation of 2-isopropylmaleate.
  Evidence for the pathway: by sequence model

Pathway: L-leucine biosynthesis (amino-acid biosynthesis) in Azorhizobium caulinodans (strain ATCC 43989 / DSM 5975 / JCM 20966 / LMG 6465 / NBRC 14845 / NCIMB 13405 / ORS 571).
